An enzyme

Reaction
  C-terminal [mycofactocin precursor peptide]-glycyl-L-valyl-L-tyrosine + S-adenosyl-L-methionine = C-terminal [mycofactocin precursor peptide]-glycyl-L-valyl-4-[2-aminoethenyl]phenol + CO2 + 5'-deoxyadenosine + L-methionine

Reactions in KEGG
  C-Terminal [mycofactocin precursor peptide]-glycyl-L-valyl-L-tyrosine + S-Adenosyl-L-methionine <=> C-Terminal [mycofactocin precursor peptide]-glycyl-L-valyl-4-[2-aminoethenyl]phenol + CO2 + 5'-Deoxyadenosine + L-Methionine (R12724)

Substrates
  C-terminal [mycofactocin precursor peptide]-glycyl-L-valyl-L-tyrosine; S-adenosyl-L-methionine

Products
  C-terminal [mycofactocin precursor peptide]-glycyl-L-valyl-4-[2-aminoethenyl]phenol; CO2; 5'-deoxyadenosine; L-methionine

This enzyme is [mycofactocin precursor peptide]-tyrosine decarboxylase.
EC 1.3.98.7
Class: Oxidoreductases > Acting on the CH-CH group of donors > With other, known, physiological acceptors
Systematic name: C-terminal [mycofactocin precursor peptide]-glycyl-L-valyl-L-tyrosine L-tyrosine-carboxylyase
Also called: mftC (gene name)

Comment
  This is a bifunctional radical AdoMet (radical SAM) enzyme that catalyses the first two steps in the biosynthesis of the enzyme cofactor mycofactocin. Activity requires the presence of the MftB chaperone. The other activity of the enzyme is EC 4.1.99.26, 3-amino-5-[(4-hydroxyphenyl)methyl]-4,4-dimethylpyrrolidin-2-one synthase.

Orthologs
  [mycofactocin precursor peptide]-tyrosine decarboxylase / 3-amino-5-[(4-hydroxyphenyl)methyl]-4,4-dimethylpyrrolidin-2-one synthase (mftC, K24696)

History
  EC 1.3.98.7 created 2021

References
  Haft DH. Bioinformatic evidence for a widely distributed, ribosomally produced electron carrier precursor, its maturation proteins, and its nicotinoprotein redox partners. BMC Genomics 12:21 (2011) PMID:21223593
  Bruender NA and Bandarian V. The Radical S-Adenosyl-l-methionine Enzyme MftC Catalyzes an Oxidative Decarboxylation of the C-Terminus of the MftA Peptide. Biochemistry 55:2813-6 (2016) PMID:27158836
  Khaliullin B et al. Mechanistic elucidation of the mycofactocin-biosynthetic radical S-adenosylmethionine protein, MftC. J Biol Chem 292:13022-13033 (2017) PMID:28634235
  Ayikpoe R et al. Spectroscopic and Electrochemical Characterization of the Mycofactocin Biosynthetic Protein, MftC, Provides Insight into Its Redox Flipping Mechanism. Biochemistry 58:940-950 (2019) PMID:30628436
